safingol
Salmo salar, Comparative Toxicogenomics Database, MeSH C005682

Effects on cell and tissue processes:
- [Dichlorodiphenyl Dichloroethylene affects lipid metabolic process] which results in increased abundance of safingol, in Hepatocytes, Cells, Cultured (PMID 29148584)
